Pathway figure: Environmental fatty acids enable emergence of infectious Staphylococcus aureus resistant to FASII-targeted antimicrobials
Paper: Environmental fatty acids enable emergence of infectious Staphylococcus aureus resistant to FASII-targeted antimicrobials. Claire Morvan, et al. Nat Commun. 2016;7:12944. PMC5059476, F8
Candidate Homo sapiens genes, from OCR of the figure and alias matching: PTK2, NDUFAB1, MCAT

Caption: A role for FabD in ACP balance and as a determining factor of FASII bypass is proposed. Indicated pathways and regulatory functions are as previously identified. In grey, the inhibited FASII elongation pathway. FASII initiation enzyme FabD uses ACP and malonyl-CoA to synthesize malonyl-ACP. In FASII inhibitory conditions, PlsX would compete for ACP pools to convert exogenous fatty acids (turquoise) into phospholipids. Less efficient activity of FabD196 variants () would leave ACP available for the PlsX reaction in the indicated direction (PlsX is a potentially reversible enzyme), as indicated by orange dashed arrow. Fak-PlsY and Fak-PlsX-PlsC as proposed here, mediate acyl group joining respectively to positions 1 and 2 of the glycerol-3-phosphate (G3P) backbone. FA, fatty acid; FA-ACP, acyl-ACP; FA-PO4, acyl-phosphate.
